Candidate Homo sapiens genes, from OCR of the figure and alias matching: TH, MAOB, DBH, PNMT

Caption: Cortisol and catecholamine metabolism. (A) Steroidogenesis takes place in mitochondria. The first step involves the rate-limiting import of cholesterol into mitochondria by the steroidogenic acute regulatory (StAR) protein, followed by the side chain cleavage to pregnenolone by P450SCC, three enzymatic reactions in the endoplasmic reticulum, and the final 11-β-hydroxylase reaction catalyzing cortisol synthesis in the mitochondrial matrix. Mitochondria are particularly enriched in the adrenal cortex where glucocorticoids are synthesized in response to ACTH. Also shown is the catecholamine pathway which mostly occurs in other cell types, including tyrosine hydroxylase, which may become associate with mitochondrial membranes under some conditions (see text for discussion), and the mitochondria-anchored monoamine oxidases A and B, which degrade catecholamines in specific tissues. Degradation products are not shown. (B) Electron micrograph of the zona fasciculata of the hamster adrenal cortex with pseudocolored mitochondria (orange) and endoplasmic reticulum (purple). Picture modified from (). ER: Endoplasmic reticulum; StAR: Steroidogenic acute regulatory protein; P450SCC: Cytochrome P450 side chain cleavage (Cyp11a1, inner mitochondrial membrane bound); 17αH: 17-alpha hydroxylase; 3βHSD: 3β-hydroxysteroid dehydrogenase; 21H: steroid 21-hydroxylase; 11βHSD: 11-β-hydroxylase; TH: Tyrosine hydroxylase; AADC: Aromatic L-amino acid decarboxylase; DBH: Dopamine β-hydroxylase; PNMT: Phenylethanolamine N-methytransferase; MAO-A/B: Monoamine oxidase A/B.
Paper: An energetic view of stress: Focus on mitochondria. Martin Picard, et al. Front Neuroendocrinol. 2018 Apr;49:72-85. PMC5964020, F2
Pathway figure: Cortisol and catecholamine metabolism
